LOX pathways in the tobacco HR
Adducts of Oxylipin Electrophiles to Glutathione Reflect a 13 Specificity of the Downstream Lipoxygenase Pathway in the Tobacco Hypersensitive Response. Céline Davoine, et al. Plant Physiol. 2006 Apr;140(4):1484-1493. PMC1435824, F7

LOX pathways in the tobacco HR. Hypothetical scheme depicting the role of oxylipin RES produced during cryptogein-induced tobacco leaf HR: (1) the production of the fatty acid 9-hydroperoxides is at the origin of cell death processes (; ) that do not include massive production of 9-specific oxylipin RES and conjugation to GSH; and (2) the 13 LOX pathway produces downstream oxylipin RES involved in the signaling of the response (; ). These oxylipin RES may add to GSH, change the redox balance, and add to proteins including putative transcription factors.
